Target: CATSPER4+CATSPERB
Organism: Homo sapiens
Identifier: complex of Q7RTX7_Q9H7T0

Regulation collected from pathway and interaction resources:
1. Signalling regulators without a cited paper, each acts on CATSPER4+CATSPERB: HSD3B1 [CellChatDB, CellPhoneDB]

Intercellular roles and location: receptor, transmembrane